# Metronidazole (JP18/USP/INN)
KEGG drug D00409
Also called: Flagyl (TN); Noritate (TN); Nuvessa (TN); Vandazole (TN)

Properties:
* Formula: C6H9N3O3
* Exact mass: 171.0644
* Mol weight: 171.15

Efficacy:
* Antibacterial, Antiprotozoal, DNA synthesis inhibitor

Diseases:
* Bacterial vaginosis
* Trichomoniasis
* Intestinal amebiasis; amebic dysentery
* Bacterial endocarditis
* Anaerobic bacterial infections

Targets:
* DNA

Metabolism:
* Enzyme: CYP2A6

Interactions:
* CYP inhibition: CYP2C9

Class:
* Antiparasitic
* DG01884  Imidazole antiprotozoal
* Metabolizing enzyme substrate
* DG01638  CYP2A6 substrate
* Metabolizing enzyme inhibitor
* DG01643  CYP2C9 inhibitor

Products:
* METRONIDAZOLE (A-S Medication Solutions), METRONIDAZOLE (A-S Medication Solutions), METRONIDAZOLE (A-S Medication Solutions), METRONIDAZOLE (A-S Medication Solutions), METRONIDAZOLE (A-S Medication Solutions), METRONIDAZOLE (A-S Medication Solutions), METRONIDAZOLE (A-S Medication Solutions), METRONIDAZOLE (A-S Medication Solutions), METRONIDAZOLE (AMICI PHARMA), METRONIDAZOLE (AMICI PHARMA), METRONIDAZOLE (Alembic Labs LLC), METRONIDAZOLE (Alembic Pharmaceuticals Limited), METRONIDAZOLE (Alembic Pharmaceuticals Limited), METRONIDAZOLE (Alembic Pharmaceuticals Limited), METRONIDAZOLE (Alembic Pharmaceuticals Limited), METRONIDAZOLE (Alembic Pharmaceuticals), METRONIDAZOLE (Alembic Pharmaceuticals), METRONIDAZOLE (Alembic Pharmaceuticals), METRONIDAZOLE (American Health Packaging), METRONIDAZOLE (Amneal Pharmaceuticals Private Limited), METRONIDAZOLE (Asclemed USA), METRONIDAZOLE (Aurobindo Pharma Limited), METRONIDAZOLE (Aurobindo Pharma Limited), METRONIDAZOLE (Aurobindo Pharma Limited), METRONIDAZOLE (AvPAK), METRONIDAZOLE (BluePoint Laboratories), METRONIDAZOLE (Bryant Ranch Prepack), METRONIDAZOLE (Bryant Ranch Prepack), METRONIDAZOLE (Bryant Ranch Prepack), METRONIDAZOLE (Bryant Ranch Prepack), METRONIDAZOLE (Bryant Ranch Prepack), METRONIDAZOLE (Bryant Ranch Prepack), METRONIDAZOLE (Bryant Ranch Prepack), METRONIDAZOLE (Bryant Ranch Prepack), METRONIDAZOLE (Bryant Ranch Prepack), METRONIDAZOLE (Bryant Ranch Prepack), METRONIDAZOLE (Bryant Ranch Prepack), METRONIDAZOLE (Bryant Ranch Prepack), METRONIDAZOLE (Bryant Ranch Prepack), METRONIDAZOLE (Bryant Ranch Prepack), METRONIDAZOLE (Bryant Ranch Prepack), METRONIDAZOLE (Cadila Pharmaceuticals Limited), METRONIDAZOLE (Cardinal Health 107), METRONIDAZOLE (Cardinal Health 107), METRONIDAZOLE (Chartwell RX), METRONIDAZOLE (Chartwell RX), METRONIDAZOLE (Cosette Pharmaceuticals), METRONIDAZOLE (Cosette Pharmaceuticals), METRONIDAZOLE (Cosette Pharmaceuticals), METRONIDAZOLE (Cosette Pharmaceuticals), METRONIDAZOLE (Coupler LLC), METRONIDAZOLE (DIRECT RX), METRONIDAZOLE (Denton Pharma), METRONIDAZOLE (Direct_Rx), METRONIDAZOLE (Direct_Rx), METRONIDAZOLE (Encube Ethicals), METRONIDAZOLE (Fougera Pharmaceuticals), METRONIDAZOLE (Fougera Pharmaceuticals), METRONIDAZOLE (GLENMARK PHARMACEUTICALS), METRONIDAZOLE (Gland Pharma Limited), METRONIDAZOLE (Golden State Medical Supply), METRONIDAZOLE (Golden State Medical Supply), METRONIDAZOLE (Henry Schein), METRONIDAZOLE (Heritage Pharmaceuticals Inc. d/b/a Avet Pharmaceuticals), METRONIDAZOLE (Hospira), METRONIDAZOLE (Major Pharmaceuticals), METRONIDAZOLE (Mayne Pharma), METRONIDAZOLE (Mayne Pharma), METRONIDAZOLE (Mayne Pharma), METRONIDAZOLE (Method Pharmaceuticals LLC), METRONIDAZOLE (Northstar Rx LLC), METRONIDAZOLE (Northwind Pharmaceuticals), METRONIDAZOLE (Northwind Pharmaceuticals), METRONIDAZOLE (Northwind Pharmaceuticals), METRONIDAZOLE (NuCare Pharmaceuticals), METRONIDAZOLE (NuCare Pharmaceuticals), METRONIDAZOLE (NuCare Pharmaceuticals), METRONIDAZOLE (NuCare Pharmaceuticals), METRONIDAZOLE (NuCare Pharmaceuticals), METRONIDAZOLE (NuCare Pharmaceuticals), METRONIDAZOLE (NuCare Pharmaceuticals), METRONIDAZOLE (NuCare Pharmaceuticals), METRONIDAZOLE (Oceanside Pharmaceuticals), METRONIDAZOLE (PD-Rx Pharmaceuticals), METRONIDAZOLE (PD-Rx Pharmaceuticals), METRONIDAZOLE (PD-Rx Pharmaceuticals), METRONIDAZOLE (PD-Rx Pharmaceuticals), METRONIDAZOLE (PD-Rx Pharmaceuticals), METRONIDAZOLE (PharmPak), METRONIDAZOLE (PharmPak), METRONIDAZOLE (Pharmasource Meds), METRONIDAZOLE (Prasco Laboratories), METRONIDAZOLE (Prasco Laboratories), METRONIDAZOLE (Prasco Laboratories), METRONIDAZOLE (Preferred Pharmaceuticals), METRONIDAZOLE (Preferred Pharmaceuticals), METRONIDAZOLE (Preferred Pharmaceuticals), METRONIDAZOLE (Preferred Pharmaceuticals), METRONIDAZOLE (Proficient Rx LP), METRONIDAZOLE (Proficient Rx LP), METRONIDAZOLE (Proficient Rx LP), METRONIDAZOLE (Quality Care Products LLC), METRONIDAZOLE (REMEDYREPACK), METRONIDAZOLE (REMEDYREPACK), METRONIDAZOLE (REMEDYREPACK), METRONIDAZOLE (REMEDYREPACK), METRONIDAZOLE (REMEDYREPACK), METRONIDAZOLE (REMEDYREPACK), METRONIDAZOLE (REMEDYREPACK), METRONIDAZOLE (REMEDYREPACK), METRONIDAZOLE (REMEDYREPACK), METRONIDAZOLE (REMEDYREPACK), METRONIDAZOLE (REMEDYREPACK), METRONIDAZOLE (RedPharm Drug), METRONIDAZOLE (RedPharm Drug), METRONIDAZOLE (RedPharm Drug), METRONIDAZOLE (RedPharm Drug), METRONIDAZOLE (RedPharm Drug), METRONIDAZOLE (Redpharm Drug), METRONIDAZOLE (Redpharm Drug), METRONIDAZOLE (Redpharm Drug), METRONIDAZOLE (Rising Pharma Holdings), METRONIDAZOLE (ST. MARY'S MEDICAL PARK PHARMACY), METRONIDAZOLE (Sagent Pharmaceuticals), METRONIDAZOLE (Solaris Pharma Corporation), METRONIDAZOLE (Sportpharm), METRONIDAZOLE (St. Mary's Medical Park Pharmacy), METRONIDAZOLE (Strides Pharma Science Limited), METRONIDAZOLE (Sun Pharmaceutical Industries), METRONIDAZOLE (Taro Pharmaceuticals U.S.A.), METRONIDAZOLE (Taro Pharmaceuticals U.S.A.), METRONIDAZOLE (Taro Pharmaceuticals U.S.A.), METRONIDAZOLE (Teva Pharmaceuticals USA), METRONIDAZOLE (Unichem Pharmaceuticals (USA)), METRONIDAZOLE (Viona Pharmaceuticals), METRONIDAZOLE (Viona Pharmaceuticals), METRONIDAZOLE (WG Critical Care), METRONIDAZOLE (Zydus Lifesciences Limited), METRONIDAZOLE (Zydus Lifesciences Limited), METRONIDAZOLE VAGINAL (A-S Medication Solutions), METRONIDAZOLE VAGINAL (Padagis Israel Pharmaceuticals), METRONIDAZOLE VAGINAL (REMEDYREPACK), METRONIDAZOLE VAGINAL (Saptalis Pharmaceuticals LLC), METRONIDAZOLE VAGINAL GEL (Encube Ethicals), METRONIDAZOLE VAGINAL GEL, 0.75% (Encube Ethicals)

Classification:
* Anatomical Therapeutic Chemical (ATC) classification > A ALIMENTARY TRACT AND METABOLISM > A01 STOMATOLOGICAL PREPARATIONS > A01A STOMATOLOGICAL PREPARATIONS > A01AB Antiinfectives and antiseptics for local oral treatment > A01AB17 Metronidazole
* Anatomical Therapeutic Chemical (ATC) classification > D DERMATOLOGICALS > D06 ANTIBIOTICS AND CHEMOTHERAPEUTICS FOR DERMATOLOGICAL USE > D06B CHEMOTHERAPEUTICS FOR TOPICAL USE > D06BX Other chemotherapeutics > D06BX01 Metronidazole
* Anatomical Therapeutic Chemical (ATC) classification > G GENITO URINARY SYSTEM AND SEX HORMONES > G01 GYNECOLOGICAL ANTIINFECTIVES AND ANTISEPTICS > G01A ANTIINFECTIVES AND ANTISEPTICS, EXCL. COMBINATIONS WITH CORTICOSTEROIDS > G01AF Imidazole derivatives > G01AF01 Metronidazole
* Anatomical Therapeutic Chemical (ATC) classification > J ANTIINFECTIVES FOR SYSTEMIC USE > J01 ANTIBACTERIALS FOR SYSTEMIC USE > J01X OTHER ANTIBACTERIALS > J01XD Imidazole derivatives > J01XD01 Metronidazole
* Anatomical Therapeutic Chemical (ATC) classification > P ANTIPARASITIC PRODUCTS, INSECTICIDES AND REPELLENTS > P01 ANTIPROTOZOALS > P01A AGENTS AGAINST AMOEBIASIS AND OTHER PROTOZOAL DISEASES > P01AB Nitroimidazole derivatives > P01AB01 Metronidazole
* USP drug classification > Antibacterials > Antibacterials, Other > Metronidazole
* Therapeutic category of drugs in Japan > 2  Agents affecting individual organs > 25  Urogenital and anal organ agents > 252  Genital organ agents > 2529  Others
* Therapeutic category of drugs in Japan > 2  Agents affecting individual organs > 26  Epidermides > 269  Miscellaneous > 2699  Others
* Therapeutic category of drugs in Japan > 6  Agents against pathologic organisms and parasites > 64  Parasitics (systemic) > 641  Antiprotozoans > 6419  Others
* Drug groups > Antiparasitic > DG01884  Imidazole antiprotozoal > DG00006  Metronidazole
* Drug groups > Metabolizing enzyme substrate > DG01638  CYP2A6 substrate > DG00006  Metronidazole
* Drug groups > Metabolizing enzyme inhibitor > DG01643  CYP2C9 inhibitor > DG00006  Metronidazole
* Antimicrobials > Antibacterials > Bactericidal action > Imidazole
* Antimicrobials > Antiparasitics > Agents against Amebiasis and other antiprotozoals > Nitroimidazole derivatives
* Drugs listed in the Japanese Pharmacopoeia > Chemicals
* Drug metabolizing enzymes and transporters [br08309.html] > Drug metabolizing enzymes

Comment:
* Nitroimidazole derivative
* Same as: C07203
* Therapeutic category: 2529 2699 6419
* ATC code: A01AB17 D06BX01 G01AF01 J01XD01 P01AB01
* Chemical structure group: DG00006
* Product (DG00006): D00409<JP/US>
* Product (mixture): D10245<US> D10520<JP> D10774<JP>

Cross-references:
* CAS: 443-48-1
* PubChem: 7847475
* PDB-CCD: 2MN[PDBj]
* LigandBox: D00409
* NIKKAJI: J2.046J
